Relations of Homo sapiens CA14 in Comparative Toxicogenomics Database, through Pathway Commons
This database curates links between chemicals and genes. Its gene-to-gene pairs are inferred by rule, often only because both genes are linked to the same chemical, so the cited papers may not show a direct effect.

CA14 has its expression controlled by NOG [PMID 27188386]; TP53 [PMID 15016801].
CA14 is affected by 5-fluorouracil; CGP 52608 [PMID 28238834]; FR900359 [PMID 37730182]; Zinc deficiency [PMID 16979875]; acetazolamide; amphotericin B [PMID 28534445]; aristolochic acid A [PMID 33212167]; benzo[a]pyrene [PMID 26238291, 27901495]; bis(2-ethylhexyl) phthalate [PMID 31163220]; cadmium atom [PMID 24376830]; cylindrospermopsin [PMID 24921660]; dorsomorphin [PMID 27188386]; kojic acid [PMID 16595896]; obeticholic acid [PMID 27939613]; oryzalin; phorbol 13-acetate 12-myristate [PMID 16979875]; sunitinib [PMID 31533062]; thimerosal [PMID 27188386]; valproic acid [PMID 23179753, 24383497, 24935251, 25979313, 26272509, 27188386 and 2 more].
CA14 is in a complex with RORA.